Proposed metabolic pathway illustrating OTA nephrotoxicity
Microphysiological System Modeling of Ochratoxin A-Associated Nephrotoxicity. Tomoki Imaoka, et al. Toxicology. ;444:152582-152582. PMC7560959, F7

OTA is metabolized by P450(s) to form ochratoxin hydroquinone (OTHQ) and ochratoxin quinone (OTQ). OTQ, as well as intact OTA, are primarily responsible for nephrotoxicity.

Candidate Homo sapiens genes, from OCR of the figure and alias matching: KEAP1, CUL3, GSTP1
